A compound

Properties:
* Formula: C11H20O10
* Exact mass: 312.1056
* Mol weight: 312.27

Reactions:
* 6-O-(beta-D-Xylopyranosyl)-beta-D-glucopyranoside + H2O <=> this compound + Alcohol (R05788, EC 3.2.1.149)

Name of this compound: 6-O-(beta-D-Xylopyranosyl)-beta-D-glucopyranose
KEGG compound C11535
Also called: beta-Primeverose

Comment:
* Same as: G00322

Cross-references:
* PubChem: 13702
* ChEBI: 16405
* NIKKAJI: J1.932.099E J2.213.150H
